# GSK-J1
Type: synthetic organic

Targets:
lysine demethylase 5A [KDM5A] (inhibitor, inhibition; pIC50 5.2; human; PMID 25279926)
lysine demethylase 5B [KDM5B] (inhibitor, inhibition; pIC50 6.8; human; PMID 25279926)
lysine demethylase 5C [KDM5C] (inhibitor, inhibition; pIC50 6.3; human; PMID 25279926)
lysine demethylase 6A [KDM6A] (inhibitor, inhibition; pIC50 7.3; human; PMID 25279926)
lysine demethylase 6B [KDM6B] (inhibitor, inhibition; pIC50 7.2-7.6; human; PMID 22842901, 25279926)